Phosphoenolpyruvate synthase (ppsA, b1702, UniProt P23538); also called PEP synthase, Pyruvate, water dikinase

Organism: Escherichia coli K-12 MG1655
EC: 2.7.9.2
General function: Involved in catalytic activity
Specific function: Catalyzes the phosphorylation of pyruvate to phosphoenolpyruvate

Pathways:
Gluconeogenesis from L-malic acid (PW000819); fructose metabolism (PW000913); glycerol metabolism (PW000914); glycerol metabolism II (PW000915); glycerol metabolism III (sn-glycero-3-phosphoethanolamine) (PW000916); glycerol metabolism IV (glycerophosphoglycerol) (PW000917); glycerol metabolism V (glycerophosphoserine) (PW000918); glycolysis and pyruvate dehydrogenase (PW000785); superpathway of D-glucarate and D-galactarate degradation (PW000795)

Metabolites:
Adenosine monophosphate; Adenosine triphosphate; Hydrogen ion; Inorganic phosphate; Phosphate; Phosphoenolpyruvic acid; Pyruvic acid; Water

Gene Ontology:
Function: adenyl nucleotide binding; adenyl ribonucleotide binding; ATP binding; binding; catalytic activity; kinase activity; nucleoside binding; purine nucleoside binding; pyruvate, water dikinase activity; transferase activity; transferase activity, transferring phosphorus-containing groups
Process: alcohol metabolic process; cellular metabolic process; gluconeogenesis; glucose metabolic process; hexose metabolic process; metabolic process; monosaccharide metabolic process; phosphate metabolic process; phosphorus metabolic process; phosphorylation; small molecule metabolic process

References:
PMID 9097039, PMID 4319237, PMID 9278503, PMID 4293109, PMID 16738553, PMID 1310524